cyclohexyl carbamic acid 3'-carbamoylbiphenyl-3-yl ester
Caenorhabditis elegans, Comparative Toxicogenomics Database, MeSH C500528

Effects on cell and tissue processes:
- cyclohexyl carbamic acid 3'-carbamoylbiphenyl-3-yl ester results in decreased behavioral response to chemical pain, in Body Regions (PMID 28188220)
